Malonyl-CoA biosynthesis in Microcystis aeruginosa (strain NIES-843 / IAM M-2473)

Class: Lipid metabolism

Sub-pathway: malonyl-CoA from acetyl-CoA
Step 1 of 1: Acetyl-coenzyme A carboxylase carboxyl transferase subunit beta, gene accD (MAE_57530), UniProt B0JI13, EC 2.1.3.15
  N(6)-carboxybiotinyl-L-lysyl-[protein] + acetyl-CoA = N(6)-biotinyl-L-lysyl-[protein] + malonyl-CoA [RHEA:54728]
  Cofactors: Zn(2+)
  Location: Cytoplasm
  Evidence for the pathway: by sequence model
